MNXR99284: Beta oxidation fatty acid

Reaction: NADH (MNXM10) + acetyl-CoA (MNXM1104266) + FADH2 (MNXM1105762) + C12:1 fatty acyl-coa, derived from C18:1 (MNXM162821) = FAD (MNXM1364149) + C14:1 fatty acyl-coa, derived from C18:1 (MNXM162822) + CoA (MNXM727276) + NAD(+) (MNXM8) + H2O (WATER)
Not balanced or not checked.
Compounds:
- NADH (MNXM10; chebi:57945), C21H27N7O14P2, charge -2, SMILES NC(=O)C1=CN([C@@H]2O[C@H](COP(=O)([O-])OP(=O)([O-])OC[C@H]3O[C@@H](N4C=NC5=C4N=CN=C5N)[C@H](O)[C@@H]3O)[C@@H](O)[C@H]2O)C=CC1
- acetyl-CoA (MNXM1104266; chebi:57288), C23H34N7O17P3S, charge -4, SMILES CC(=O)SCCNC(=O)CCNC(=O)[C@H](O)C(C)(C)COP(=O)([O-])OP(=O)([O-])OC[C@H]1O[C@@H](N2C=NC3=C2N=CN=C3N)[C@H](O)[C@@H]1OP(=O)([O-])[O-]
- FADH2 (MNXM1105762; chebi:58307), C27H33N9O15P2, charge -2, SMILES CC1=CC2=C(C=C1C)N(C[C@H](O)[C@H](O)[C@H](O)COP(=O)([O-])OP(=O)([O-])OC[C@H]1O[C@@H](N3C=NC4=C3N=CN=C4N)[C@H](O)[C@@H]1O)C1=C(N2)C(=O)NC(=O)N1
- C12:1 fatty acyl-coa, derived from C18:1 (MNXM162821; biggM:c121_3Ecoa)
- FAD (MNXM1364149; chebi:57692), C27H33N9O15P2, charge 0, SMILES CC1=CC2=C(C=C1C)N(C[C@H](O)[C@H](O)[C@H](O)COP(=O)(O)OP(=O)(O)OC[C@H]1O[C@@H](N3C=NC4=C3N=CN=C4N)[C@H](O)[C@@H]1O)C1=NC(=O)NC(=O)C1=N2
- C14:1 fatty acyl-coa, derived from C18:1 (MNXM162822; biggM:c141_5Ecoa)
- CoA (MNXM727276; chebi:57287), C21H32N7O16P3S, charge -4, SMILES CC(C)(COP(=O)([O-])OP(=O)([O-])OC[C@H]1O[C@@H](N2C=NC3=C2N=CN=C3N)[C@H](O)[C@@H]1OP(=O)([O-])[O-])[C@@H](O)C(=O)NCCC(=O)NCCS
- NAD(+) (MNXM8; chebi:57540), C21H26N7O14P2, charge -1, SMILES NC(=O)C1=CC=C[N+]([C@@H]2O[C@H](COP(=O)([O-])OP(=O)([O-])OC[C@H]3O[C@@H](N4C=NC5=C4N=CN=C5N)[C@H](O)[C@@H]3O)[C@@H](O)[C@H]2O)=C1
- H2O (WATER; mnx:WATER), H2O, charge 0, SMILES [H]O[H]

The same reaction in each source database:
- BiGG FAOXC141_5Em (Beta oxidation fatty acid): Acetyl-CoA + Flavin adenine dinucleotide reduced + H+ + Nicotinamide adenine dinucleotide - reduced + C12:1 fatty acyl-coa, derived from C18:1 = Coenzyme A + Flavin adenine dinucleotide oxidized + H2O H2O + Nicotinamide adenine dinucleotide + C14:1 fatty acyl-coa, derived from C18:1
- BiGG FAOXC141_5Zm (Beta oxidation fatty acid): Acetyl-CoA + Flavin adenine dinucleotide reduced + H+ + Nicotinamide adenine dinucleotide - reduced + C12:1 fatty acyl-coa, derived from C18:1 = Coenzyme A + Flavin adenine dinucleotide oxidized + H2O H2O + Nicotinamide adenine dinucleotide + C14:1 fatty acyl-coa, derived from C18:1
- BiGG FAOXC141_7Em (Beta oxidation fatty acid): Acetyl-CoA + Flavin adenine dinucleotide reduced + H+ + Nicotinamide adenine dinucleotide - reduced + C12:1 fatty acyl-coa, derived from C18:1 = Coenzyme A + Flavin adenine dinucleotide oxidized + H2O H2O + Nicotinamide adenine dinucleotide + C14:1 fatty acyl-coa, derived from C18:1
